blasticidin-S aminohydrolase
KEGG reaction R03800

Equation
Blasticidin S + H2O <=> Deaminohydroxyblasticidin S + Ammonia

Compounds
  H2O (C00001, H2O)
  Ammonia (C00014, NH3)
  Blasticidin S (C02010, C17H26N8O5)
  Deaminohydroxyblasticidin S (C03860, C17H25N7O6)

Substrate-product pairs
  Blasticidin S / Deaminohydroxyblasticidin S (RC00074)

Enzymes
  blasticidin-S deaminase (EC 3.5.4.23)

Cross-references
  RHEA: 10151
